One subsystem of OptFlux repository model iSR432, a genome-scale metabolic model of an organism that the file does not name: 2 reactions.

1. D-sorbitoldehydrogenase(R), EC 1.1.1.14
   NAD+ + sbt-D <-> D-Fructose + H+ + NADH  (cytosol)

2. mannose-6-phosphateisomerase, EC 5.3.1.8
   D-Mannose 6-phosphate <-> D-Fructose 6-phosphate  (cytosol)

Subsystem: Fructose and Mannose Metabolism